Pathway: malonyl-CoA biosynthesis
Organism: Arabidopsis thaliana (Mouse-ear cress)

Class: Lipid metabolism

Sub-pathway: malonyl-CoA from acetyl-CoA
Step 1 of 1: Acetyl-CoA carboxylase 1, gene ACC1 (At1g36160), UniProt Q38970, EC 6.4.1.2, 6.3.4.14
  hydrogencarbonate + acetyl-CoA + ATP = malonyl-CoA + ADP + phosphate + H(+) [RHEA:11308] PMID:9008389
  N(6)-biotinyl-L-lysyl-[protein] + hydrogencarbonate + ATP = N(6)-carboxybiotinyl-L-lysyl-[protein] + ADP + phosphate + H(+) [RHEA:13501]
  Cofactors: biotin, Mg(2+), Mn(2+)
  Location: Cytoplasm, cytosol
Step 1 of 1: Acetyl-CoA carboxylase 2, gene ACC2 (At1g36180), UniProt F4I1L3, EC 6.4.1.2, 6.3.4.14
  hydrogencarbonate + acetyl-CoA + ATP = malonyl-CoA + ADP + phosphate + H(+) [RHEA:11308]
  N(6)-biotinyl-L-lysyl-[protein] + hydrogencarbonate + ATP = N(6)-carboxybiotinyl-L-lysyl-[protein] + ADP + phosphate + H(+) [RHEA:13501]
  Cofactors: biotin, Mg(2+), Mn(2+)
  Location: Cytoplasm, cytosol
Step 1 of 1: Biotin carboxylase, chloroplastic, gene CAC2 (At5g35360), UniProt O04983, EC 6.3.4.14
  N(6)-biotinyl-L-lysyl-[protein] + hydrogencarbonate + ATP = N(6)-carboxybiotinyl-L-lysyl-[protein] + ADP + phosphate + H(+) [RHEA:13501] PMID:9414551
  Cofactors: Mg(2+), Mn(2+)
  Location: Plastid, chloroplast
  Function: This protein is a component of the acetyl coenzyme A carboxylase complex; first, biotin carboxylase catalyzes the carboxylation of the carrier protein and then the transcarboxylase transfers the carboxyl group to form malonyl-CoA.
Step 1 of 1: Acetyl-coenzyme A carboxylase carboxyl transferase subunit alpha, chloroplastic, gene CAC3 (At2g38040), UniProt Q9LD43, EC 2.1.3.15
  N(6)-carboxybiotinyl-L-lysyl-[protein] + acetyl-CoA = N(6)-biotinyl-L-lysyl-[protein] + malonyl-CoA [RHEA:54728]
  Location: Plastid, chloroplast inner membrane; Peripheral membrane protein; Stromal side
Step 1 of 1: Acetyl-coenzyme A carboxylase carboxyl transferase subunit beta, chloroplastic, gene accD (AtCg00500), UniProt P56765, EC 2.1.3.15
  N(6)-carboxybiotinyl-L-lysyl-[protein] + acetyl-CoA = N(6)-biotinyl-L-lysyl-[protein] + malonyl-CoA [RHEA:54728]
  Cofactors: Zn(2+)
  Location: Plastid, chloroplast membrane; Peripheral membrane protein. Plastid, chloroplast stroma
  Function: Component of the acetyl coenzyme A carboxylase (ACC) complex. Biotin carboxylase (BC) catalyzes the carboxylation of biotin on its carrier protein (BCCP) and then the CO(2) group is transferred by the transcarboxylase to acetyl-CoA to form malonyl-CoA.
  Evidence for the pathway: by sequence model
